cysteinolate racemase
KEGG reaction R13700

Equation
D-Cysteinolate <=> L-Cysteinolate

Pathways
* Cysteine and methionine metabolism (map00270)

Enzymes
* cysteinolate racemase (EC 5.1.1.27)

Orthologs
* cysteinolate racemase (claA, cuyC, K29282)
